The Lysosomal Cystine Transporter (LCT) Family (TC 2.A.43)
==========================================================

Transporter Classification Database family. Class 2: Electrochemical Potential-driven Transporters; subclass 2.A: Porters (uniporters, symporters, antiporters). Superfamily: Transporter-Opsin-G protein-coupled receptor (TOG) Superfamily.

The LCT family includes proteins that are derived from animals, plants and fungi. They exhibit 7 putative transmembrane α-helical spanners (TMSs) and vary in size between 247 and 487 amino acyl residues although most have between 300 and 400 residues. One of the animal proteins is the lysosomal cystine transporter of humans, also called cystinosin ()TMEM43; Gapjinc), encoded by the CTNS gene. Mutations in this protein cause nephropathic intermediate cystinosis (Thoene et al., 1999; Zhai et al., 2001). In cystinotic renal proximal tubules (RPTs), defects in cystinosin function results in reduced reabsorption of solutes by apical Na+ solute cotransport systems, including the Na+/Phosphate cotransport system, due to decreased expression of the other transporters (Taub et al., 2011). This family has been reported to have the MtN3 fold (Ferrada and Superti-Furga 2022). It has been shown to exhibit channel activity (Kang and Lee 2024).

Evidence suggests that cystinosin transports cystine out of lysosomes in a pmf-dependent process. The pmf across the lysosomal membrane is generated by a V-type ATPase which hydrolyzes cytoplasmic ATP to pump protons into the lysosomal lumen (Smith et al., 1987). Removal of the C-terminal GYDQL lysosomal sorting motif causes cystinosin to migrate to the plasma membrane with the intralysosomal face of cystinosin facing the extracellular medium (Kalatzis et al., 2001). The cells then take up cystine in a pmf-dependent process.

Distant homologues include the Lec15/Lec35 suppressor, SL15, of Chinese hamster ovary cells (Ware and Lehrman, 1996) and ERS1, the ERD suppressor in S. cerevisiae (Hardwick and Pelham, 1990). Both of these suppressors, when overexpressed, have been reported to influence retention of lumenal endoplasmic reticular proteins as well as glycosylation in the Golgi apparatus. The Lec15 and Lec35 mutations are characterized by inefficient synthesis and utilization, respectively, of mannose-P-dolichol for glycolipid biosynthesis (Ware and Lehrman, 1996). All of these proteins are distantly related to the proteins of the microbial rhodopsin (MR) family (TC #3.E.1) (Bieszke et al., 1999; Graul and Sadee, 1999; Zhai et al., 2001) which exhibit an established 7 TMS topology.

The reaction believed to be catalyzed by cystinosin is:

Cystine (intralysosomal space) + H+ (intralysosomal space) Cystine (cytoplasm) + H+ (cytoplasm)